Idazoxan
organism not stated, Comparative Toxicogenomics Database, MeSH D019329

Interactions in context:
- Idazoxan binds to and results in decreased activity of ADRA2A protein (PMID 10582558)
